Enzyme: long-chain-fatty-acyl-glutamate deacylase
EC 3.5.1.55
Class: Hydrolases > Acting on carbon-nitrogen bonds, other than peptide bonds > In linear amides
Systematic name: N-long-chain-fatty-acyl-L-glutamate amidohydrolase
Also called: long-chain aminoacylase; long-chain-fatty-acyl-glutamate deacylase; long-chain acylglutamate amidase; N-acyl-D-glutamate deacylase

Reaction
- N-long-chain-fatty-acyl-L-glutamate + H2O = a long-chain carboxylate + L-glutamate

Reactions in KEGG
- N-Long-chain-fatty-acyl-L-glutamate + H2O <=> Long-chain carboxylate + L-Glutamate (R02040)

Substrates
- N-long-chain-fatty-acyl-L-glutamate; H2O

Products
- long-chain carboxylate; L-glutamate

Comment
- Does not act on acyl derivates of other amino acids. Optimum chain length of acyl residue is 12 to 16.

History
- EC 3.5.1.55 created 1986

References
- Fukuda H et al. A new enzyme: long acyl aminoacylase from Pseudomonas diminuta. J Biochem (Tokyo) 91:1731-8 (1982) PMID:7096313
